GDPD5 regulates amyloid-beta processing (Human)
GO-CAM causal activity model. Organism: Homo sapiens.
Gene products: ADAM10, APP, BACE1, GDPD5, RECK

Activities in causal order:
1. glycerophospholipase activity, enabled by GDPD5 [direct assay: PMID 33731436]
   input: RECK [PMID 33731436]
   occurs in: plasma membrane (part of neuron) [PMID 33731436]
   part of: negative regulation of amyloid-beta formation [PMID 33731436]
   directly negatively regulates (-) step 2 (RECK metalloendopeptidase inhibitor activity) [direct assay: PMID 33731436]
2. metalloendopeptidase inhibitor activity, enabled by RECK [direct assay: PMID 33731436]
   input: ADAM10 [PMID 33731436]
   occurs in: plasma membrane (part of neuron) [PMID 33731436]
   part of: positive regulation of amyloid-beta formation [PMID 33731436]
   directly negatively regulates (-) step 3 (ADAM10 metalloendopeptidase activity) [direct assay: PMID 33731436]
3. metalloendopeptidase activity, enabled by ADAM10 [direct assay: PMID 33731436]
   input: APP [PMID 33731436]
   occurs in: plasma membrane (part of neuron) [PMID 33731436]
   part of: negative regulation of amyloid-beta formation [PMID 33731436]
   directly positively regulates (+) step 4 (APP peptidase inhibitor activity)
4. peptidase inhibitor activity, enabled by APP [direct assay: PMID 22491325]
   input: BACE1 [PMID 22491325]
   occurs in: extracellular region (part of neuron) [PMID 22491325]
   part of: negative regulation of amyloid-beta formation [PMID 22491325]
   directly negatively regulates (-) step 5 (BACE1 endopeptidase activity) [direct assay: PMID 22491325]
5. endopeptidase activity, enabled by BACE1 [direct assay: PMID 10677483]
   input: APP [PMID 22491325]
   occurs in: plasma membrane (part of neuron) [PMID 12586838]
   part of: amyloid-beta formation [PMID 10677483]